Organism: Homo sapiens

Receptors in cell-cell communication lists:
1. BMPR1A (Bone morphogenetic protein receptor type-1A): listed by Baccin 2019 (via LIANA), CellCall (via LIANA), CellTalkDB, EMBRACE (via LIANA), Guide to Pharmacology (via LIANA), LRdb, NicheNet v1, NicheNet v2, OmniPath ligrecextra, Pavlicev 2017, Qiao 2014, Ramilowski 2015, Raredon 2019, iTALK; literature supported; stimulation; BMP; PMID 11580864, 15621726, 16189514
2. BMPR1B (Bone morphogenetic protein receptor type-1B): listed by CellCall (via LIANA), CellTalkDB, EMBRACE (via LIANA), Guide to Pharmacology (via LIANA), LRdb, NicheNet v1, NicheNet v2, OmniPath ligrecextra, Pavlicev 2017, Ramilowski 2015, iTALK; putative; stimulation; PMID 32196115, 15621726
3. BMPR2 (Bone morphogenetic protein receptor type-2): listed by CellCall (via LIANA), CellTalkDB, EMBRACE (via LIANA), Guide to Pharmacology (via LIANA), LRdb, NicheNet v1, NicheNet v2, OmniPath ligrecextra, Pavlicev 2017, Ramilowski 2015, iTALK; putative; stimulation; PMID 32196115, 15621726
4. ACVR1+BMPR2: listed by CellChatDB (via LIANA), CellChatDB v2, CellPhoneDB (via LIANA), CellPhoneDB v5, Cellinker (via LIANA), ICELLNET (via LIANA), ICELLNET v2, LIANA consensus, OmniPath ligrecextra; BMP signalling; secreted signaling; KEGG: hsa04350; Signaling by BMP; ligand-receptor; Cytokine: TGF; stimulation; PMID 26893264, 22710174, 27481709, 27252362
5. BMPR1A+BMPR2: listed by CellChatDB (via LIANA), CellChatDB v2, CellPhoneDB (via LIANA), CellPhoneDB v5, Cellinker (via LIANA), ICELLNET (via LIANA), ICELLNET v2, LIANA consensus, OmniPath ligrecextra; BMP signalling; secreted signaling; KEGG: hsa04350; Signaling by BMP; ligand-receptor; Cytokine: TGF; stimulation; PMID 26893264, 22710174, 27481709, 27252362, 11580864
6. BMPR1B+BMPR2: listed by CellChatDB (via LIANA), CellChatDB v2, CellPhoneDB (via LIANA), CellPhoneDB v5, Cellinker (via LIANA), ICELLNET (via LIANA), ICELLNET v2, LIANA consensus, OmniPath ligrecextra; BMP signalling; secreted signaling; KEGG: hsa04350; Signaling by BMP; ligand-receptor; Cytokine: TGF; stimulation; PMID 26893264, 22710174, 27481709, 27252362
7. ACVR1 (Activin receptor type-1): listed by EMBRACE (via LIANA), Guide to Pharmacology (via LIANA), NicheNet v1, NicheNet v2, OmniPath ligrecextra, Pavlicev 2017, Ramilowski 2015, iTALK; putative; stimulation
8. ACVR1+ACVR2A: listed by CellChatDB (via LIANA), CellChatDB v2, CellPhoneDB (via LIANA), CellPhoneDB v5, ICELLNET (via LIANA), ICELLNET v2, LIANA consensus, OmniPath ligrecextra; BMP signalling; secreted signaling; KEGG: hsa04350; Signaling by BMP; ligand-receptor; Cytokine: TGF; stimulation; PMID 26893264, 22710174, 27481709
9. ACVR1+ACVR2B: listed by CellChatDB (via LIANA), CellChatDB v2, CellPhoneDB (via LIANA), CellPhoneDB v5, ICELLNET (via LIANA), ICELLNET v2, LIANA consensus, OmniPath ligrecextra; BMP signalling; secreted signaling; KEGG: hsa04350; Signaling by BMP; ligand-receptor; Cytokine: TGF; stimulation; PMID 26893264, 22710174, 27481709
10. ACVR2A (Activin receptor type-2A): listed by EMBRACE (via LIANA), Guide to Pharmacology (via LIANA), NicheNet v1, NicheNet v2, OmniPath ligrecextra, Pavlicev 2017, Ramilowski 2015, iTALK; putative; stimulation
11. ACVR2B (Activin receptor type-2B): listed by EMBRACE (via LIANA), Guide to Pharmacology (via LIANA), NicheNet v1, NicheNet v2, OmniPath ligrecextra, Pavlicev 2017, Ramilowski 2015, iTALK; putative; stimulation
12. HJV (Hemojuvelin): listed by CellTalkDB, ConnectomeDB2025, EMBRACE (via LIANA), LIANA consensus, NicheNet v2, OmniPath ligrecextra, connectomeDB2020; secreted ligand; PMID 23029472
13. ACVR2A+BMPR1B: listed by CellChatDB (via LIANA), CellPhoneDB (via LIANA), Cellinker (via LIANA), ICELLNET (via LIANA), LIANA consensus, OmniPath ligrecextra; stimulation; PMID 27252362, 26893264, 27481709
14. ACVR2B+BMPR1B: listed by CellChatDB (via LIANA), CellPhoneDB (via LIANA), Cellinker (via LIANA), ICELLNET (via LIANA), LIANA consensus, OmniPath ligrecextra; stimulation; PMID 27252362, 26893264, 27481709
15. ACVR2A+BMPR1A: listed by CellChatDB (via LIANA), CellPhoneDB (via LIANA), ICELLNET (via LIANA), LIANA consensus, OmniPath ligrecextra; stimulation; PMID 26893264, 27481709
16. ACVR2B+BMPR1A: listed by CellChatDB (via LIANA), CellPhoneDB (via LIANA), ICELLNET (via LIANA), LIANA consensus, OmniPath ligrecextra; stimulation; PMID 26893264, 27481709
17. BMPR1A+ACVR2A: listed by CellChatDB v2, CellPhoneDB v5, ICELLNET v2; BMP signalling; secreted signaling; KEGG: hsa04350; Signaling by BMP; ligand-receptor; Cytokine: TGF; PMID 26893264, 22710174, 27481709
18. BMPR1A+ACVR2B: listed by CellChatDB v2, CellPhoneDB v5, ICELLNET v2; BMP signalling; secreted signaling; KEGG: hsa04350; Signaling by BMP; ligand-receptor; Cytokine: TGF; PMID 26893264, 22710174, 27481709
19. BMPR1B+ACVR2A: listed by CellChatDB v2, CellPhoneDB v5, ICELLNET v2; BMP signalling; secreted signaling; KEGG: hsa04350; Signaling by BMP; ligand-receptor; Cytokine: TGF; PMID 26893264, 22710174, 27481709
20. BMPR1B+ACVR2B: listed by CellChatDB v2, CellPhoneDB v5, ICELLNET v2; BMP signalling; secreted signaling; KEGG: hsa04350; Signaling by BMP; ligand-receptor; Cytokine: TGF; PMID 26893264, 22710174, 27481709
21. HFE2: listed by LRdb, Ramilowski 2015, iTALK; putative
22. PTPRD (Receptor-type tyrosine-protein phosphatase delta): listed by Cellinker (via LIANA), LIANA consensus, NicheNet v2
23. ACVRL1 (Activin receptor type-1-like): listed by Guide to Pharmacology (via LIANA), OmniPath ligrecextra; stimulation
24. RGMA (Repulsive guidance molecule A): listed by ConnectomeDB2025; PMID 23029472
25. RGMB (Repulsive guidance molecule B): listed by ConnectomeDB2025; PMID 23029472

Ligand: BMP5
Protein name: Bone morphogenetic protein 5